Ortholog: small glutamine-rich tetratricopeptide repeat-containing protein beta
KEGG ortholog K24925
Symbol: SGTB

Functional classification
KEGG Orthology (KO) > Brite Hierarchies > Protein families: genetic information processing > Chaperones and folding catalysts
Chaperones and folding catalysts > Other chaperones and cochaperones > Others

Genes in model organisms
Homo sapiens (human): SGTB
Mus musculus (house mouse): Sgtb
Rattus norvegicus (rat): Sgtb
Danio rerio (zebrafish): sgtb

References
Cao M et al. Up-regulation of SGTB is associated with neuronal apoptosis after neuroinflammation induced by lipopolysaccharide. J Mol Histol 44:507-18 (2013) doi:10.1007/s10735-013-9517-4
